Pathway figure: Real-Time Monitoring of Metabolism during Exercise by Exhaled Breath
Paper: Real-Time Monitoring of Metabolism during Exercise by Exhaled Breath. Martin Osswald, et al. Metabolites. 2021 Dec;11(12):856. PMC8709070, F1a

Caption: Metabolic pathways map. Metabolites that were identified in exhaled breath are marked with dark colour, while lighter colors are used for unidentified metabolites that demarcate important points in the pathways. Pathways including metabolites that decreased significantly between the start of the ramp and VO2max are: (A): blue for glyoxylate metabolism; (B): yellow for TCA cycle; and (C): grey-blue for tryptophan metabolism. Trends for changes in metabolite intensities are marked with arrows. Furthermore, (D): glycolysis is marked in green, lipid metabolism in brown, and ketone pathway in red. Summary data for each identified metabolite are represented with box plots (with median, quartiles, maxima and outliers) using intensities for all subjects from the start on the ramp to VO2max. Continuous intensity data over time are represented from one sample subject (subject 6).
